Lymphotoxin Signaling in Immune Homeostasis and the Control of Microorganisms
Lymphotoxin Signaling in Immune Homeostasis and the Control of Microorganisms. Vaibhav Upadhyay, et al. Nat Rev Immunol. ;13(4):270-279. PMC3900493, Figure 3

In the fully developed host, B cells provide lymphotoxin (LT), which is recognized by the macrophages that populate the subcapsular sinus (SCS) of the lymph node and causes them to adopt an SCS macrophage phenotype (CD11b+CD169+). These macrophages engulf particulate antigens, including vesicular stomatitis virus (VSV), and prevent their spread to the periphery,. The macrophages also produce protective type I interferons (IFNs). During lymphocytic choriomeningitis (LCMV) infection, active LT signalling is required to organize B cell follicles; the cell type sensing this LT signalling is currently uncharacterized, but might be the high endothelial venule (HEV) (not shown). The LT pathway is also essential for the production of type I IFNs from radio-resistant cells in the spleen that protect the host during viral infection, (not shown). In addition, dendritic cells (DCs) that produce type I IFN in response to LTβ receptor (LTβR) agonism and Toll like receptor (TLR) signalling promote CD8+ T cell homeostasis in the spleen, (not shown).

Text mining of the figure suggests these Homo sapiens genes: LTBR, LTA, LTB
